Curated chemical-gene interactions, Comparative Toxicogenomics Database
Organism: Homo sapiens

Interactions in context:
- the compound binds to and results in increased activity of ESR1 protein (PMID 33049310)
- the compound binds to and results in increased activity of NR1I2 protein (PMID 33049310)
- the compound binds to and results in decreased activity of PPARG protein (PMID 33049310)

Compound: diphenolic acid (MeSH C000622346)
